A biochemical reaction

[Equation]
Taxa-4(20),11(12)-dien-5alpha-ol + Acetyl-CoA <=> Taxa-4(20),11(12)-dien-5alpha-yl acetate + CoA

[Compounds]
- CoA (C00010, C21H36N7O16P3S)
- Acetyl-CoA (C00024, C23H38N7O17P3S)
- Taxa-4(20),11(12)-dien-5alpha-ol (C11895, C20H32O)
- Taxa-4(20),11(12)-dien-5alpha-yl acetate (C11896, C22H34O2)

[Substrate-product pairs]
- CoA / Acetyl-CoA (RC00004)
- Taxa-4(20),11(12)-dien-5alpha-ol / Taxa-4(20),11(12)-dien-5alpha-yl acetate (RC00055)

[Pathways]
- Diterpenoid biosynthesis (map00904)
- Metabolic pathways (map01100)
- Biosynthesis of secondary metabolites (map01110)

This reaction is acetyl-CoA:taxa-4(20),11-dien-5alpha-ol O-acetyltransferase.
KEGG reaction R06307

[Enzymes]
- taxadien-5alpha-ol O-acetyltransferase (EC 2.3.1.162)

[Orthologs]
- taxadien-5alpha-ol O-acetyltransferase (TAT, K12923)

[Cross-references]
- RHEA: 22031
